Caption: Schematic of the major pathways by which cerebral glutamate (Glu) and glutamine (Gln) levels are affected in urea cycle disorders (a) and hypothesis for HI/HA syndrome (b) related to increased activity of glutamate dehydrogenase (GDH). Relative changes in pool size of cerebral metabolites (α-ketoglutarate, ammonia, glutamate, and glutamine) between different conditions are indicated by differences in font size. In (a) ammonia (NH3) levels are primarily increased, and they drive the condensation reaction with glutamate to produce glutamine by glutamine synthetase; the α-ketoglutarate -glutamate-glutamine pathway is shifted towards to the right. In (b) we hypothesize that in HI/HA, the activating mutations in the GDH enzyme drive the deamination of glutamate to produce ammonia and α-ketoglutarate; thus, the αketoglutarate-glutamate-glutamine pathway is driven towards the left, and there is no accumulation of glutamine. (a) adapted from []). HA, hyperammonemia; HI, hyperinsulinism.
Paper: New Insight in Hyperinsulinism/Hyperammonemia Syndrome by Magnetic Resonance Imaging and Spectroscopy. Karim Gariani, et al. Brain Sci. 2022 Mar;12(3):389. PMC8946637, F3
Pathway figure: New Insight in Hyperinsulinism/Hyperammonemia Syndrome by Magnetic Resonance Imaging and Spectroscopy
